Pathway: tRNA modification
Organism: Acinetobacter baumannii (strain SDF)

Class: tRNA modification

Member: tRNA-cytidine(32) 2-sulfurtransferase, gene ttcA (ABSDF0830), UniProt B0VT10, EC 2.8.1.-
  cytidine(32) in tRNA + S-sulfanyl-L-cysteinyl-[cysteine desulfurase] + AH2 + ATP => 2-thiocytidine(32) in tRNA + L-cysteinyl-[cysteine desulfurase] + A + AMP + diphosphate + H(+) [RHEA:57048]
  Cofactors: Mg(2+), [4Fe-4S] cluster
  Location: Cytoplasm
  Evidence for the pathway: by sequence model
